Automatic matches of the figure's words to Mus musculus gene names (unchecked): Fyn, ag, Akt1

Caption: (A) Both GSK3α and GSK3β function in long-term depression (LTD) depends on tau. Activated GSK3β resulted from Akt1 cleavage by Aβ, phosphorylates tau in the synaptic compartment at Ser 396 to initiate LTD. GSK3α induces LTD by entrance into the dendrite spine temporarily via tau. (B) Fyn acts in the dendrite spine closely associated with tau. (1) Fyn-tau-PSD-95-NMDAR complex. Fyn interacts with tau via the SH3 domain and targets both PSD-95 and GluNR2B subunit of N-Methyl-D-Apartate receptors (NMDARs) by tau. Phosphorylation of tau promotes the tau-Fyn binding and meanwhile weakens the interaction between tau/Fyn and PSD-95/GluNR2B. (2) The intermediation of Aβ oligomer between tau and Fyn. Aβ oligomer enhances the interaction between tau and Fyn and leads to the dendrite spine translocation of tau in a Fyn-dependent manner. Aβ oligomer also simulates the Fyn/ERK/S6 pathway to enable de novo protein synthesis of tau in the somatodendritic domain.
Paper: Tau Acts in Concert With Kinase/Phosphatase Underlying Synaptic Dysfunction. Xing Fan, et al. Front Aging Neurosci. 2022;14:908881. PMC9196307, F1
Pathway figure: Tau Acts in Concert With Kinase/Phosphatase Underlying Synaptic Dysfunction
